# purine nucleotides de novo biosynthesis 1435709748 (PW000960)

Organism: Escherichia coli K-12 MG1655
Source: ECMDB

## Proteins
ATP synthase epsilon chain (atpC, b3731, P0A6E6); ATP synthase gamma chain (atpG, b3733, P0ABA6); ATP synthase subunit a (atpB, b3738, P0AB98); ATP synthase subunit alpha (atpA, b3734, P0ABB0); ATP synthase subunit b (atpF, b3736, P0ABA0); ATP synthase subunit beta (atpD, b3732, P0ABB4); ATP synthase subunit c (atpE, b3737, P68699); ATP synthase subunit delta (atpH, b3735, P0ABA4); Adenylate kinase (adk, b0474, P69441); Adenylosuccinate lyase (purB, b1131, P0AB89); Adenylosuccinate synthetase (purA, b4177, P0A7D4); Amidophosphoribosyltransferase (purF, b2312, P0AG16); Anaerobic ribonucleoside-triphosphate reductase (nrdD, b4238, P28903); Bifunctional purine biosynthesis protein purH (purH, b4006, P15639); GMP synthase [glutamine-hydrolyzing] (guaA, b2507, P04079); Guanylate kinase (gmk, b3648, P60546); Inosine-5'-monophosphate dehydrogenase (guaB, b2508, P0ADG7); Nucleoside diphosphate kinase (ndk, b2518, P0A763); Phosphoribosylamine--glycine ligase (purD, b4005, P15640); Phosphoribosylaminoimidazole carboxylase ATPase subunit (purK, b0522, P09029); Phosphoribosylaminoimidazole carboxylase catalytic subunit (purE, b0523, P0AG18); Phosphoribosylaminoimidazole-succinocarboxamide synthase (purC, b2476, P0A7D7); Phosphoribosylformylglycinamidine cyclo-ligase (purM, b2499, P08178); Phosphoribosylformylglycinamidine synthase (purL, b2557, P15254); Phosphoribosylglycinamide formyltransferase 2 (purT, b1849, P33221); Ribonucleoside-diphosphate reductase 1 subunit beta (nrdB, b2235, P69924); Ribonucleoside-diphosphate reductase 2 subunit alpha (nrdE, b2675, P39452); Ribonucleoside-diphosphate reductase 2 subunit beta (nrdF, b2676, P37146)

## Metabolites
2-(Formamido)-N1-(5-phospho-D-ribosyl)acetamidine; 5'-Phosphoribosyl-N-formylglycineamide; 5-Amino-1-(5-phospho-D-ribosyl)imidazole-4-carboxylate; 5-Aminoimidazole ribonucleotide; 5-Phosphoribosylamine; ADP; AICAR; Adenosine monophosphate; Adenosine triphosphate; Adenylsuccinic acid; FAICAR; Formic acid; Fumaric acid; Glycine; Guanosine diphosphate; Guanosine monophosphate; Guanosine triphosphate; Hydrogen carbonate; Hydrogen ion; Inosinic acid; L-Aspartic acid; L-Glutamate; L-Glutamine; Magnesium; N1-(5-phospho-β-D-ribosyl)glycinamide; N5-Carboxyaminoimidazole ribonucleotide; NAD; NADH; Phosphate; Phosphoribosyl pyrophosphate; Potassium; Pyrophosphate; SAICAR; Thymidine 5'-triphosphate; Water; Xanthylic acid; Zinc; dADP; dATP; dGDP; dGTP

## Reactions of these enzymes among the pathway's metabolites
1. Adenosine diphosphate + Phosphate + 4 Hydrogen ion + ADP <=> Water + 3 Hydrogen ion + Adenosine triphosphate; enzyme: ATP synthase epsilon chain (atpC), ATP synthase gamma chain (atpG), ATP synthase subunit a (atpB), ATP synthase subunit alpha (atpA), ATP synthase subunit b (atpF), ATP synthase subunit beta (atpD), ATP synthase subunit c (atpE), ATP synthase subunit delta (atpH)
2. Adenosine diphosphate + Phosphate + 4 Hydrogen Ion <=> Water + 3 Hydrogen Ion + Adenosine triphosphate; enzyme: ATP synthase epsilon chain (atpC), ATP synthase gamma chain (atpG), ATP synthase subunit a (atpB), ATP synthase subunit alpha (atpA), ATP synthase subunit b (atpF), ATP synthase subunit beta (atpD), ATP synthase subunit c (atpE), ATP synthase subunit delta (atpH)
3. Adenosine monophosphate => Adenosine triphosphate + Adenosine diphosphate + ADP; enzyme: Adenylate kinase (adk)
4. Adenosine monophosphate => Adenosine triphosphate + Adenosine diphosphate; enzyme: Adenylate kinase (adk)
5. Guanosine diphosphate + Adenosine triphosphate => Adenosine diphosphate + Guanosine triphosphate; enzyme: Nucleoside diphosphate kinase (ndk)
6. Adenosine triphosphate + dGDP <=> ADP + dGTP (R01857; PMID 21988831); enzyme: Adenylate kinase (adk), Nucleoside diphosphate kinase (ndk)
7. Adenosine triphosphate + dADP <=> ADP + dATP (R01137; PMID 21988831); enzyme: Adenylate kinase (adk), Nucleoside diphosphate kinase (ndk)
8. FAICAR <=> Inosinic acid + Water (PW_R003422); enzyme: Bifunctional purine biosynthesis protein purH (purH)
9. Guanosine triphosphate + Inosinic acid + L-Aspartic acid => Guanosine diphosphate + Phosphate + Adenylsuccinic acid; enzyme: Adenylosuccinate synthetase (purA)
10. Adenylsuccinic acid => Fumaric acid + Adenosine monophosphate; enzyme: Adenylosuccinate lyase (purB)
11. Inosinic acid + NAD + Water => NADH + Hydrogen Ion + Xanthylic acid; enzyme: Inosine-5'-monophosphate dehydrogenase (guaB)
12. Guanosine monophosphate + Adenosine triphosphate => Adenosine diphosphate + Guanosine diphosphate; enzyme: Guanylate kinase (gmk)
13. dGDP + Adenosine triphosphate => Adenosine diphosphate + dGTP + ADP; enzyme: Nucleoside diphosphate kinase (ndk)
14. dADP + Adenosine triphosphate => Adenosine diphosphate + dATP + ADP; enzyme: Nucleoside diphosphate kinase (ndk)
15. dGDP + Adenosine triphosphate => Adenosine diphosphate + dGTP; enzyme: Nucleoside diphosphate kinase (ndk)
16. dADP + Adenosine triphosphate => Adenosine diphosphate + dATP; enzyme: Nucleoside diphosphate kinase (ndk)
17. 5-Phosphoribosylamine + Glycine + Adenosine triphosphate => N1-(5-phospho-β-D-ribosyl)glycinamide + Phosphate + Adenosine diphosphate + Hydrogen ion + ADP; enzyme: Phosphoribosylamine--glycine ligase (purD)
18. 5-Phosphoribosylamine + Glycine + Adenosine triphosphate => N1-(5-phospho-β-D-ribosyl)glycinamide + Phosphate + Adenosine diphosphate + Hydrogen Ion; enzyme: Phosphoribosylamine--glycine ligase (purD)
19. 2-(Formamido)-N1-(5-phospho-D-ribosyl)acetamidine + Adenosine triphosphate => 5-Aminoimidazole ribonucleotide + Phosphate + Adenosine diphosphate + Hydrogen Ion; enzyme: Phosphoribosylformylglycinamidine cyclo-ligase (purM)
20. 5-Aminoimidazole ribonucleotide + Hydrogen carbonate + Adenosine triphosphate => N5-Carboxyaminoimidazole ribonucleotide + Adenosine diphosphate + Phosphate + 2 Hydrogen ion + ADP; enzyme: Phosphoribosylaminoimidazole carboxylase ATPase subunit (purK)
21. N5-Carboxyaminoimidazole ribonucleotide => 5-amino-1-(5-phospho-D-ribosyl)imidazole-4-carboxylate; enzyme: Phosphoribosylaminoimidazole carboxylase catalytic subunit (purE)
22. 5-Amino-1-(5-phospho-D-ribosyl)imidazole-4-carboxylate + L-Aspartic acid + Adenosine triphosphate => SAICAR + Phosphate + Adenosine diphosphate + Hydrogen ion + ADP; enzyme: Phosphoribosylaminoimidazole-succinocarboxamide synthase (purC)
23. SAICAR <=> Fumaric acid + AICAR (R04559); enzyme: Adenylosuccinate lyase (purB)
24. 5-amino-1-(5-phospho-D-ribosyl)imidazole-4-carboxylate + L-Aspartic acid + Adenosine triphosphate => SAICAR + Phosphate + Adenosine diphosphate + Hydrogen Ion; enzyme: Phosphoribosylaminoimidazole-succinocarboxamide synthase (purC)
25. 5-Aminoimidazole ribonucleotide + Hydrogen carbonate + Adenosine triphosphate => N5-Carboxyaminoimidazole ribonucleotide + Adenosine diphosphate + Phosphate + 2 Hydrogen Ion; enzyme: Phosphoribosylaminoimidazole carboxylase ATPase subunit (purK)